MNXR97841: L erythro 4 hydroxyglutamate mitochondrial transport via diffusion

Reaction: (4S)-4-hydroxy-L-glutamate (MNXM1371442) [side 1] = (4S)-4-hydroxy-L-glutamate (MNXM1371442) [side 2]
Mass and charge balanced. Transport between compartments.
Compounds:
- (4S)-4-hydroxy-L-glutamate (MNXM1371442; chebi:6331), C5H8NO5, charge -1, SMILES [NH3+][C@@H](C[C@@H](O)C(=O)[O-])C(=O)[O-]

The same reaction in each source database:
- BiGG E4HGLUtm (L erythro 4 hydroxyglutamate mitochondrial transport via diffusion): L erythro 4 Hydroxyglutamate C5H8NO5 [mitochondrion] = L erythro 4 Hydroxyglutamate C5H8NO5 [cytosol]
- BiGG E4HGLUtp (L erythro 4 hydroxyglutamate peroxisomal transport via diffusion): L erythro 4 Hydroxyglutamate C5H8NO5 [peroxisome] = L erythro 4 Hydroxyglutamate C5H8NO5 [cytosol]
- ModelSEED rxn09766 (L-erythro-4-hydroxyglutamate mitochondrial transport via diffusion; E4HGLUtm; L-erythro-4-hydroxyglutamate transport via diffusion): 4-Hydroxy-L-glutamate [inside] = 4-Hydroxy-L-glutamate [outside]
- ModelSEED rxn09856 (L-erythro-4-hydroxyglutamate peroxisomal transport via diffusion; E4HGLUtp; L-erythro-4-hydroxyglutamate transport via diffusion): 4-Hydroxy-L-glutamate [inside] = 4-Hydroxy-L-glutamate [outside]
- ModelSEED rxn32134 (TR_met932_c_p): L-erythro-4-Hydroxyglutamate [inside] = L-erythro-4-Hydroxyglutamate [outside]
